PDE2A (Homo sapiens): relations recorded in Comparative Toxicogenomics Database
This database curates links between chemicals and genes. Its gene-to-gene pairs are inferred by rule, often only because both genes are linked to the same chemical, so the cited papers may not show a direct effect.

PDE2A controls expression of CYP1A1 [PMID 17329248].
PDE2A has its expression controlled by NOG [PMID 27188386].
PDE2A is affected by 4,4'-sulfonyldiphenol [PMID 27685785, 30951980]; 8-Br-cAMP [PMID 22079614]; Aflatoxin B2 alpha [PMID 30157460]; Arsenic Trioxide [PMID 20458559]; BKM120 [PMID 36139627]; CGP 52608 [PMID 28238834]; N(alpha)-methyl-L-tryptophan [PMID 31054353]; Resveratrol [PMID 12002526, 12569576]; acrylamide [PMID 28959563, 32763439]; aflatoxin B1 [PMID 21641981, 22100608, 30157460]; aldehyde [PMID 25014914]; all-trans-retinoic acid [PMID 23724009]; benzo[a]pyrene [PMID 27901495, 30157460]; benzo[e]pyrene [PMID 30157460]; bis(2-ethylhexyl) phthalate [PMID 31163220]; bisphenol A [PMID 30816183, 30951980, 31601247, 31715268, 32528016]; butanal [PMID 26079696]; calcitriol [PMID 16002434]; carbamazepine [PMID 25979313]; copper(II) sulfate [PMID 19549813]; cyclosporin A [PMID 25562108, 27989131]; dorsomorphin [PMID 27188386]; formaldehyde [PMID 28937961]; fulvestrant [PMID 31601247]; methapyrilene [PMID 30157460].
PDE2A is affected by methylmercury chloride [PMID 28001369]; nickel atom [PMID 24768652, 25583101]; ozone [PMID 35430440]; paracetamol [PMID 26690555]; pentanal [PMID 26079696]; propanal [PMID 26079696]; silicon dioxide [PMID 25895662]; sotorasib [PMID 36139627]; sulindac sulfone [PMID 10910034]; titanium dioxide [PMID 34973136]; trametinib [PMID 36139627]; triclosan [PMID 30510588]; valproic acid [PMID 23527032, 25979313, 28001369]; vorinostat [PMID 26272509, 27188386].
PDE2A is in a complex with RORA.